Relations of Homo sapiens APOBEC1 in Comparative Toxicogenomics Database, through Pathway Commons
Pathway Commons computed the links between genes from records about chemicals. Many just mean that two genes share a chemical or a treatment in the cited papers.

APOBEC1 has its expression controlled by ESR2 [PMID 20404318].
APOBEC1 is affected by 17beta-estradiol [PMID 20404318]; aflatoxin B1 [PMID 30157460]; benzo[a]pyrene [PMID 27901495]; kojic acid [PMID 16595896].